Ligand: Pdf
Organism: Drosophila melanogaster
Protein name: Protein PDF

Receptors in cell-cell communication lists:
- Pdfr (PDF receptor): listed by FlyPhoneDB, FlyPhoneDB2; other; high rank; annotation